stephacidin A biosynthesis (MetaCyc pathway; reactions matched in BKMS-react)

1. dimethylallyl diphosphate + brevianamide F = diphosphate + deoxybrevianamide E
   enzyme: brevianamide F prenyltransferase (deoxybrevianamide E-forming) (EC 2.5.1.109)
   note: natural substrates
   ids: MetaCyc RXN-14419; BRENDA BR50669
2. deoxybrevianamide E + NADPH + H+ + dioxygen = 6-hydroxy-deoxybrevianamide E + NADP+ + H2O
   enzyme:  (EC 1.14.13)
   note: natural substrates
   ids: MetaCyc RXN-16104
3. deoxybrevianamide E + NADH + H+ + dioxygen = 6-hydroxy-deoxybrevianamide E + NAD+ + H2O
   enzyme:  (EC 1.14.13)
   note: natural substrates
   ids: MetaCyc RXN-16104_WOP
4. 6-hydroxy-deoxybrevianamide E + prenyl diphosphate = notoamide S + diphosphate
   enzyme:  (EC 2.5.1)
   note: natural substrates
   ids: MetaCyc RXN-16105
5. notoamide S = notoamide T
   enzyme: no enzyme assigned
   note: natural substrates
   ids: MetaCyc RXN-16106
6. notoamide T = stephacidin A
   enzyme: no enzyme assigned
   note: natural substrates
   ids: MetaCyc RXN-16107
Gene names in square brackets are Swiss-Prot proteins with that EC number.